NTRK1 (Homo sapiens): relations recorded in PhosphoSitePlus

NTRK1 changes the state of PLCG1 [PMID 1831195, 7510697, 7657612, 8106527, 8155326, 8226808 and 104 more]; SHC1 [PMID 1604323, 7657612, 8155326, 8226808, 8384556, 9121430 and 18 more]; SHC3 [PMID 11399424, 11791173, 12006576, 16126371].
NTRK1 controls phosphorylation of CTNNB1 [PMID 15371335, 17052462, 17318191, 20026641, 21237163, 22558232 and 6 more]; PLCG1 [PMID 1831195, 7510697, 7657612, 8106527, 8155326, 8226808 and 104 more]; SH2B1 [PMID 29229648]; SHC1 [PMID 7657612, 8155326, 8226808, 9121430, 9566877, 9710204 and 14 more]; SHC3 [PMID 11399424, 11791173, 16126371]; STAT3 [PMID 8626374, 9153303, 9305919, 9724754, 10521505, 10542198 and 404 more].